SLC29A3 (Homo sapiens): relations recorded in Comparative Toxicogenomics Database
Gene-to-gene relations here were derived automatically, often by joining two papers through a shared chemical. They need not mean that one gene acts on the other.

SLC29A3 has its expression controlled by INS [PMID 28628672]; PPARA [PMID 19710929]; TGFB1 [PMID 30165855].
SLC29A3 is affected by 17beta-estradiol [PMID 23019147, 30165855, 31614463]; 3-isobutyl-1-methyl-7H-xanthine [PMID 28628672]; 4,4'-sulfonyldiphenol [PMID 28628672]; Aflatoxin B2 alpha [PMID 30157460]; CGP 52608 [PMID 28238834]; N(alpha)-methyl-L-tryptophan [PMID 31054353]; aflatoxin B1 [PMID 27153756, 30157460]; all-trans-retinoic acid [PMID 23724009, 33167477]; benzo[e]pyrene [PMID 30157460]; bisphenol A [PMID 25181051, 28628672, 30903817]; bisphenol F [PMID 28628672]; cadmium atom [PMID 35301059]; cisplatin [PMID 27392435]; copper(II) sulfate [PMID 19549813]; cyclosporin A [PMID 20106945, 27989131]; dexamethasone [PMID 28628672]; indometacin [PMID 28628672]; iron dichloride [PMID 35984750]; methapyrilene [PMID 30157460]; perfluorooctane-1-sulfonic acid [PMID 27153767]; pirinixic acid [PMID 19710929]; quercetin [PMID 21632981]; sodium arsenite [PMID 29301061, 29361514]; sunitinib [PMID 31533062]; valproic acid [PMID 29154799].
SLC29A3 is affected by zidovudine [PMID 24292225].
SLC29A3 is in a complex with RORA.